Transcriptomics of Glucocorticoid Receptor Signaling in Developing Zebrafish
The Transcriptomics of Glucocorticoid Receptor Signaling in Developing Zebrafish. Dinushan Nesan, et al. PLoS One. 2013;8(11):e80726. PMC3858477, Figure 4

The IPA software organized and classified genes to identify important networks that were modulated by GR knockdown. These interactome networks detail the regulatory connections between genes as detailed by the connective arrows. The most strongly affected process was nervous system development at both 24 hpf (A) and 36 hpf (B). Other interesting pathways are DNA replication and energy production at 24 hpf (C), cardiovascular development at 36 hpf (D) and developmental disorders at 36 hpf (E). These final 3 pathways each involve a gene that were quantified by qPCR (): f5 (C, E), and pomca (D). Single-way arrows indicate one gene regulating another, two-sided arrows indicate co-regulation, looped arrows indicate self-regulation. The shape of each member of the network indicates its cellular location (according to IPA software classifications): Extracellular (diamond); plasma membrane (hexagon); cytosol (square); nucleus (circle); unknown (triangle). The color of each member of the network indicates its mean fold change range: >2 (dark green); 1-2 (light green); unchanged (grey); 0.5-1 (light red), <0.5 (dark red).

Possible Homo sapiens genes, matched automatically to the figure's text: TPH2, SMPX, NDRG4, FEV, RAB38, TBX3, MTF2, ETV4, ZEB1, SPRY2, MPZL2, GAD1, SMAD2, MPZL3, CDC40, CS, KLF2, HES1, MAPK3, HLX, ASCL1, JAG2, MFNG, TBR1, FOXN4, GCHFR, CTSC, LMAN1, PDCD11, NEUROD4, MTDH, OSBPL9, NOP14, ISOC1, GPX1, GCH1, ISL1, FGF13, F3, EHD2, VHL, CALB2, TAGLN2, IRX4, KCND3, FOXF1, PRPH, PDX1, FGFR1, IRX1, SDHA, MSI2, NEFL, INA, CPT2, KCNIP3, IRX2, PNPO, GFAP, RND1, OLIG2, MT-ATP6, MLPH, RHOA, CRY2, FANCL, FANCD2, EPX, EVX1, AVP, CRHBP, GCG, BACH2, MAPK14, XRN2, BCR, STAT3, CRYAB, CDC37, CSDC2, SGPL1, SYT4, RNGTT, CCNG1
